An enzyme

Reaction
- S-adenosyl-L-methionine + cytosine2278 in 25S rRNA = S-adenosyl-L-homocysteine + 5-methylcytosine2278 in 25S rRNA

Substrates
- S-adenosyl-L-methionine; cytosine2278 in 25S rRNA

Products
- S-adenosyl-L-homocysteine; 5-methylcytosine2278 in 25S rRNA

This enzyme is 25S rRNA (cytosine2278-C5)-methyltransferase.
EC 2.1.1.311
Class: Transferases > Transferring one-carbon groups > Methyltransferases
Systematic name: S-adenosyl-L-methionine:25S rRNA (cytosine2278-C5)-methyltransferase
Also called: RCM1 (gene name)

Comment
- The enzyme, found in eukaryotes, is specific for 25S cytosine2278. The numbering corresponds to the enzyme from the yeast Saccharomyces cerevisiae [1].

Orthologs
- 25S rRNA (cytosine2278-C5)-methyltransferase (NSUN5, WBSCR20, K15264): human NSUN5; budding yeast RCM1; Arabidopsis AT5G26180

History
- EC 2.1.1.311 created 2014

References
- Sharma S et al. Yeast Nop2 and Rcm1 methylate C2870 and C2278 of the 25S rRNA, respectively. Nucleic Acids Res 41:9062-76 (2013) PMID:23913415
